TGA1 (SGD:S000006521)
GO-CAM causal activity model. Organism: Saccharomyces cerevisiae S288C.

Annotated activities:
- TGA1 acts in translational elongation [curator inference: PMID 9023104]
- TGA1 has triplet codon-amino acid adaptor activity [match to sequence model: PMID 9023104]
Other statements:
- TGA1 (located in cytosol) [curator inference: PMID 9023104]